Arginine ABC transporter permease protein ArtM (artM, b0861, UniProt P0AE30)

Organism: Escherichia coli K-12 MG1655
Location: Cell inner membrane; Multi-pass membrane protein
General function: Involved in transporter activity
Specific function: Part of the ABC transporter complex ArtPIQMJ involved in arginine transport. Probably responsible for the translocation of the substrate across the membrane

Metabolites:
Adenosine triphosphate; ADP; Hydrogen ion; L-Arginine; Phosphate; Water

Gene Ontology:
Component: cell part; integral to membrane; intrinsic to membrane; membrane; membrane part
Function: transporter activity
Process: establishment of localization; transport

References:
PMID 9278503, PMID 15919996, PMID 16738553, PMID 8905232, PMID 8501075, PMID 8801422